Curated chemical-gene interactions, Comparative Toxicogenomics Database
Organism: Danio rerio

Interactions in context:
- [K-12 lipopolysaccharide co-treated with the compound] results in increased expression of CCL20B mRNA (PMID 30661753)
- [K-12 lipopolysaccharide co-treated with the compound] results in increased expression of IL10 mRNA (PMID 30661753)
- [K-12 lipopolysaccharide co-treated with the compound] results in increased expression of IL17A/F1 mRNA (PMID 30661753)
- [K-12 lipopolysaccharide co-treated with the compound] results in increased expression of IL1B mRNA (PMID 30661753)
- [K-12 lipopolysaccharide co-treated with the compound] results in decreased expression of MPZ mRNA (PMID 30661753)
- [K-12 lipopolysaccharide co-treated with the compound] results in increased expression of NOS2A mRNA (PMID 30661753)
- Linuron promotes the reaction [[K-12 lipopolysaccharide co-treated with the compound] results in increased expression of NOS2A mRNA] (PMID 30661753)
- methyl carbamate promotes the reaction [[K-12 lipopolysaccharide co-treated with the compound] results in increased expression of NOS2A mRNA] (PMID 30661753)
- naphthalene promotes the reaction [[K-12 lipopolysaccharide co-treated with the compound] results in increased expression of NOS2A mRNA] (PMID 30661753)
- perfluoro-n-nonanoic acid promotes the reaction [[K-12 lipopolysaccharide co-treated with the compound] results in increased expression of NOS2A mRNA] (PMID 30661753)
- vinclozolin promotes the reaction [[K-12 lipopolysaccharide co-treated with the compound] results in increased expression of NOS2A mRNA] (PMID 30661753)

Compound: Cuprizone (MeSH D003471)
